A biochemical reaction

Equation:
UDP-D-xylose + Paromamine <=> UDP + Gentamicin A2

Compounds:
  UDP (C00015, C9H14N2O12P2)
  UDP-D-xylose (C00190, C14H22N2O16P2)
  Paromamine (C01743, C12H25N3O7)
  Gentamicin A2 (C17701, C17H33N3O11)

Substrate-product pairs:
  UDP / UDP-D-xylose (RC00005)
  Paromamine / Gentamicin A2 (RC00049)

Pathways:
  Neomycin, kanamycin and gentamicin biosynthesis (map00524)
  Biosynthesis of secondary metabolites (map01110)

The reaction described above: UDP-D-xylose:paromamine alpha-D-xylosyltransferase
KEGG reaction R11289

Enzymes:
  (EC 2.4.2.-)

Orthologs:
  paromamine D-xylosyltransferase (genM2, gtmE, K20589)
